A human signalling or metabolic network element (an asterisk marks a variant)

Definition:
EDN1/2/3 -> EDNRA/B -> GNAQ,GNA11

Steps:
1) EDN1/2/3 (EDN1, EDN2, EDN3) activates EDNRA/B (EDNRA, EDNRB).
2) EDNRA/B activates GNAQ,GNA11.

Genes:
* EDN1; endothelin 1 (GeneID 1906)
* EDN2; endothelin 2 (GeneID 1907)
* EDN3; endothelin 3 (GeneID 1908)
* EDNRA; endothelin receptor type A (GeneID 1909)
* EDNRB; endothelin receptor type B (GeneID 1910)
* GNAQ; G protein subunit alpha q (GeneID 2776)
* GNA11; G protein subunit alpha 11 (GeneID 2767)

This network is EDN-EDNR signaling pathway.
KEGG network element N01792, Homo sapiens
Type: Reference

Network maps:
* Hormone/cytokine signaling (nt06325)

References:
* Bondurand N et al. News from the endothelin-3/EDNRB signaling pathway: Role during enteric nervous system development and involvement in neural crest-associated disorders. Dev Biol 444 Suppl 1:S156-S169 (2018) doi:10.1016/j.ydbio.2018.08.014
* Rosano L et al. Endothelin 1 in cancer: biological implications and therapeutic opportunities. Nat Rev Cancer 13:637-51 (2013) doi:10.1038/nrc3546
